Caption: The relative free energy profiles for the D–A addition of 1 with N-hexyl maleimide (2a) in diphenyl ether via pathway 1 through Int1-exo and pathway 2/3 involving partially (3a’) and fully aromatized mono-adduct (3a), calculated at the B3LYP/6-31 G(d) //B3LYP/6-31 G(d) level of theory using the polarizable continuum model (PCM)
Paper: Diels-Alder reaction affords circumpyrene tetracarboxydiimide with excited state intramolecular charge transfer character. Qiang Chen, et al. Commun Chem. 2026;9(NA). PMC12992557, F3
Pathway figure: Relative free energy profiles for the D-A addition reaction
